iKS1317 (BioModels BIOMD0000001087): Biotin metabolism
Organism: an unnamed organism
11 reactions and 7 genes.
The model assigns no subsystems; reactions are grouped by the KEGG pathway of their KEGG reaction, so a group may be only a fragment of its pathway.

1. 3-Oxo-glutaryl-[ACP] methyl ester dehydratase (OGMEACPD), EC 4.2.1.59
   3-Hydroxyglutaryl-[acyl-carrier protein] methyl ester → Enoylglutaryl-[acyl-carrier protein] methyl ester + H2O  (cytoplasm)

2. Enoylglutaryl-[ACP] methyl ester reductase (EGMEACPR), EC 1.3.1.10
   Enoylglutaryl-[acyl-carrier protein] methyl ester + H+ + NADPH → Glutaryl-[acyl-carrier protein] methyl ester + NADP+  (cytoplasm)
   Genes: SCO1814

3. 3-Oxo-pimeloyl-[ACP] methyl ester dehydratase (OPMEACPD), EC 4.2.1.59
   3-Hydroxypimeloyl-[acyl-carrier protein] methyl ester → Enoylpimeloyl-[acyl-carrier protein] methyl ester + H2O  (cytoplasm)

4. Enoylpimeloyl-[ACP] methyl ester reductase (EPMEACPR), EC 1.3.1.10
   Enoylpimeloyl-[acyl-carrier protein] methyl ester + H+ + NADPH → NADP+ + Pimeloyl-[acyl-carrier protein] methyl ester  (cytoplasm)
   Genes: SCO1814

5. Pimeloyl-[ACP] methyl ester esterase (PMEACPE), EC 3.1.1.85
   H2O + Pimeloyl-[acyl-carrier protein] methyl ester → Methanol + Pimeloyl-[acyl-carrier protein]  (cytoplasm)

6. 8-amino-7-oxononanoate synthase (AOXSr2), EC 2.3.1.47
   L-Alanine + Pimeloyl-[acyl-carrier protein] → 8-Amino-7-oxononanoate + acyl carrier protein + CO2  (cytoplasm)
   Genes: SCO1243 or SCO5890

7. adenosylmethionine-8-amino-7-oxononanoate transaminase (AMAOTr), EC 2.6.1.62
   8-Amino-7-oxononanoate + S-Adenosyl-L-methionine ⇌ S-Adenosyl-4-methylthio-2-oxobutanoate + 7,8-Diaminononanoate  (cytoplasm)
   Genes: SCO1245

8. dethiobiotin synthase (DBTS), EC 6.3.3.3
   ATP + CO2 + 7,8-Diaminononanoate → ADP + Dethiobiotin + 3 H+ + Phosphate  (cytoplasm)
   Genes: bioD [SCO1246]

9. Biotin synthase (BTS5), EC 2.8.1.6
   [2Fe-2S] iron-sulfur cluster + S-Adenosyl-L-methionine + Dethiobiotin → [2Fe-1S] desulfurated iron-sulfur cluster + Biotin + 5'-Deoxyadenosine + H+ + L-Methionine  (cytoplasm)
   Genes: SCO1244

10. biotin-[acetyl-CoA-carboxylase] ligase (BACCL), EC 6.3.4.15
   ATP + Biotin + H+ → Biotinyl-5'-AMP + Diphosphate  (cytoplasm)
   Genes: SCK13.19 [SCO4927]

11. biotin-[acetyl-CoA carboxylase] synthetase (BACCL2), EC 6.3.4.15
   Apo-[carboxylase] + Biotinyl-5'-AMP → AMP + Holo-[carboxylase] + H+  (cytoplasm)
   Genes: SCK13.19 [SCO4927]